Osmoregulated periplasmic glucan (OPG) biosynthesis in Wigglesworthia glossinidia brevipalpis

Class: Glycan metabolism

Member: Glucans biosynthesis glucosyltransferase H, gene mdoH (WIGBR0660), UniProt Q8D3D5, EC 2.4.1.-
  Location: Cell inner membrane; Multi-pass membrane protein
  Function: Involved in the biosynthesis of osmoregulated periplasmic glucans (OPGs).
  Evidence for the pathway: by sequence model
